Pathway figure: Microbiome in immunotherapy
Paper: The microbiome in cancer. Anqi Lin, et al. Imeta. 2025 Oct;4(5). PMC12528007, F7
Candidate Homo sapiens genes, from OCR of the figure and alias matching: TLR4, IGKV2D-29, PDC, PNKD, CD8A, CD8B, MTUS2, MTUS1, CARTPT, CTLA4

Caption: The role of microbiome in immunotherapy. This figure illustrates four key aspects of microbiome‐immunotherapy interactions. Upregulation of immune checkpoint inhibitors (upper left): Specific bacterial species (Faecalibacterium prausnitzii, Bacteroides caccae, Holdemania filiformis, Dorea formicogenerans, Bifidobacterium longum, and Akkermansia muciniphila) modulate immune responses. B. fragilis and Bacteroides thetaiotaomicron activate TLR4 and A2A receptor signaling pathways. Candida albicans influences PD‐1 expression during pDC activation, while Clostridium sporogenes and Lactobacillus johnsonii enhance precursor‐exhausted CD8+ T cell responses via increased IPA production. Mediation of CAR‐T therapy (upper right): Decreased microbial diversity correlates with reduced CAR‐T therapy efficacy. Specifically, Bifidobacterium, Ruminococcus, and Akkermansia populations significantly influence CAR‐T treatment outcomes. Improvement of immunotherapy efficacy (lower right): Bifidobacterium species combined with ICIs enhance immune responses through DC activation and increased CD8+ T cell infiltration. Additionally, vancomycin treatment enhances CTLA‐4 blockade therapy and T cell activation to show anti‐tumor effects by inducing Bacteroidales overexpression with subsequent inosine secretion. Influence in vaccination (lower left): In HPV vaccine‐naïve individuals, specific microbiota (Caldithrix, Nitrospirae, and Prevotella) exhibited enrichment. Additionally, immunotgerapy including ICIs and CAR‐T shows enhanced efficacy when combined with oncolytic virus vaccines, through promoting T cell activation, proliferation, and cytotoxic efficiency. A2A, adenosine 2A; CTLA‐4, cytotoxic T‐lymphocyte‐associated protein 4; DC, dendritic cell; ICIs, immune checkpoint inhibitors; IPA, indole‐3‐propionic acid; pDC, plasmacytoid dendritic cell
